L-Noradrenaline
KEGG compound C00547
Also called: Noradrenaline; Norepinephrine; Arterenol; 4-[(1R)-2-Amino-1-hydroxyethyl]-1,2-benzenediol

Properties:
  Formula: C8H11NO3
  Exact mass: 169.0739
  Mol weight: 169.18

Reactions:
  L-Noradrenaline + H2O + Oxygen <=> 3,4-Dihydroxymandelaldehyde + Ammonia + Hydrogen peroxide (R02532, EC 1.4.3.4)
  S-Adenosyl-L-methionine + L-Noradrenaline <=> S-Adenosyl-L-homocysteine + L-Adrenaline (R02533, EC 2.1.1.28)
  S-Adenosyl-L-methionine + L-Noradrenaline <=> S-Adenosyl-L-homocysteine + L-Normetanephrine (R02534, EC 2.1.1.6)
  Dopamine + 2 Ascorbate + Oxygen <=> L-Noradrenaline + 2 Monodehydroascorbate + H2O (R02535, EC 1.14.17.1)

Pathways:
  Tyrosine metabolism (map00350)
  Metabolic pathways (map01100)
  Two-component system (map02020)
  Quorum sensing (map02024)
  cAMP signaling pathway (map04024)
  Neuroactive ligand-receptor interaction (map04080)
  Hormone signaling (map04081)
  Neuroactive ligand signaling (map04082)
  Adrenergic signaling in cardiomyocytes (map04261)
  Vascular smooth muscle contraction (map04270)
  Gap junction (map04540)
  Thermogenesis (map04714)
  Synaptic vesicle cycle (map04721)
  Taste transduction (map04742)
  Regulation of lipolysis in adipocytes (map04923)
  Renin secretion (map04924)
  Salivary secretion (map04970)
  Chemical carcinogenesis - receptor activation (map05207)

Modules:
  Catecholamine biosynthesis, tyrosine => dopamine => noradrenaline => adrenaline (M00042)

Networks:
  Dopamine and serotonin metabolism (nt06028)
  PI3K signaling (cancer) (nt06214)
  cAMP signaling (cancer) (nt06234)
  Neuroactive ligand signaling (nt06544)

Classification:
  Compounds with biological roles > Hormones and transmitters > Other hormones > Adrenalines
  Compounds with biological roles > Hormones and transmitters > Neurotransmitters > Biogenic amines

Comment:
  Same as: D00076

Cross-references:
  CAS: 51-41-2
  PubChem: 3828
  ChEBI: 18357
  KNApSAcK: C00001424
  PDB-CCD: E5E[PDBj] LNR[PDBj]
  J-GLOBAL: J9.223A
